MNXR143188: Lipoteichoic acid synthesis n24 linked glucose substituted

Reaction: 2400 UDP + 2400 CMP + Lipoteichoic acid n24 linked glucose substituted = 2400 UDP-alpha-D-glucose + Diglucosyl 1 2 diacylglycerol + 2400 CDP-glycerol
Not balanced or not checked.
Compounds:
- UDP (MNXM1102128; chebi:58223), C9H11N2O12P2, charge -3, SMILES O=C1C=CN([C@@H]2O[C@H](COP(=O)([O-])OP(=O)([O-])[O-])[C@@H](O)[C@H]2O)C(=O)N1
- CMP (MNXM1103302; chebi:60377), C9H12N3O8P, charge -2, SMILES NC1=NC(=O)N([C@@H]2O[C@H](COP(=O)([O-])[O-])[C@@H](O)[C@H]2O)C=C1
- Lipoteichoic acid n24 linked glucose substituted (MNXM164888; biggM:lipo1_24_BS)
- UDP-alpha-D-glucose (MNXM1364019; chebi:58885), C15H22N2O17P2, charge -2, SMILES O=C1C=CN([C@@H]2O[C@H](COP(=O)([O-])OP(=O)([O-])O[C@H]3O[C@H](CO)[C@@H](O)[C@H](O)[C@H]3O)[C@@H](O)[C@H]2O)C(=O)N1
- Diglucosyl 1 2 diacylglycerol (MNXM162834; biggM:d12dg_BS)
- CDP-glycerol (MNXM740148; chebi:58311), C12H19N3O13P2, charge -2, SMILES NC1=NC(=O)N([C@@H]2O[C@H](COP(=O)([O-])OP(=O)([O-])OC[C@H](O)CO)[C@@H](O)[C@H]2O)C=C1

The same reaction in each source database:
- BiGG LIPO1S24_BS (Lipoteichoic acid synthesis n24 linked glucose substituted): 2400 CMP C9H12N3O8P + 4800 H+ + 2400 UDP C9H11N2O12P2 + Lipoteichoic acid  n24   linked  glucose substituted C26236H47072O25500P2400 = 2400 UDPglucose + 2400 CDPglycerol C12H19N3O13P2 + Diglucosyl 1 2 diacylglycerol C4636H8672O1500
